MNXR156637: N Carbamoylputrescine exchange

Reaction: N-carbamoylputrescine (MNXM1243) [side 1] = N-carbamoylputrescine (MNXM1243) [side 2]
Mass and charge balanced. Transport between compartments.
Compounds:
- N-carbamoylputrescine (MNXM1243; chebi:58318), C5H14N3O, charge 1, SMILES NC(=O)NCCCC[NH3+]

The same reaction in each source database:
- BiGG EX_Ncbmpts_e (N Carbamoylputrescine exchange): N-Carbamoylputrescine [model boundary] = N-Carbamoylputrescine [extracellular]
- BiGG NCBMPTStex (Carbamoylputrescine transport via diffusion extracellular to periplasm): N-Carbamoylputrescine [periplasm] = N-Carbamoylputrescine [extracellular]
